Organism: Homo sapiens

Regulation collected from pathway and interaction resources:
1. [this gene product] ([this gene product]) acts on [this gene product] [CellChatDB; PMID 32694982, 35253643]

Intercellular roles and location: adhesion, cell adhesion, cell surface, cell surface ligand, plasma membrane, plasma membrane transmembrane, receptor, transmembrane, transmembrane predicted

Target: PCDHB9
Identifier: Q9Y5E1
Protein name: Protocadherin beta-9